An enzyme

Reaction:
  1-phosphatidyl-D-myo-inositol + H2O = 1-acylglycerophosphoinositol + a carboxylate

Reactions in KEGG:
  1-Phosphatidyl-D-myo-inositol + H2O <=> 1-Acylglycerophosphoinositol + Carboxylate (R03360)

Substrates:
  1-phosphatidyl-D-myo-inositol; H2O

Products:
  1-acylglycerophosphoinositol; carboxylate

Pathways:
  Glycerophospholipid metabolism (map00564)

The enzyme described above: phosphatidylinositol deacylase
EC 3.1.1.52
Class: Hydrolases > Acting on ester bonds > Carboxylic-ester hydrolases
Systematic name: 1-phosphatidyl-D-myo-inositol 2-acylhydrolase
Also called: phosphatidylinositol phospholipase A2; phospholipase A2

History:
  EC 3.1.1.52 created 1984

References:
  Gray NC and Strickland KP. The purification and characterization of a phospholipase A2 activity from the 106,000 X g pellet (microsomal fraction) of bovine brain acting on phosphatidylinositol. Can J Biochem 60:108-17 (1982) PMID:7083039
  Gray NC and Strickland KP. On the specificity of a phospholipase A2 purified from the 106,000 X g pellet of bovine brain. Lipids 17:91-6 (1982) PMID:7087686
